The cancer signaling pathway and protein network analysis of these up-regulated targets and the prognostic model of the ten-hub gene signature
Transcription Factor and miRNA Interplays Can Manifest the Survival of ccRCC Patients. Shijie Qin, et al. Cancers (Basel). 2019 Nov;11(11):1668. PMC6895828, F4

The cancer signaling pathway and protein network analysis of these up-regulated targets and the prognostic model of the ten-hub gene signature. (A): Target genes of four down-regulated miRNAs involve in the network map of cancer-related signaling pathways. The green represents the down-regulated expression and the red represents up-regulated expression; (B): Target protein interaction network of four down-regulated miRNAs. The blue line means low credibility and the purple line means high credibility; (C): Overall survival curves for high-risk and low-risk groups based on the ten-hub gene model; and, (D): ROC curves for high-risk and low-risk based on the ten-hub gene model.

Automatic matches of the figure's words to Homo sapiens gene names (unchecked): TNFSF14, RALGDS, CCL28, TGFA, CCR7, EDA2R, PTPN7, KSR1, JAK3, RASSF5, CX3CL1, BIRC3, PTPRR, EGFR, PLA2G6, MAP3K1, TNFSF13B, ANGPT2, NGFR, JMJD7, RASGRP4, DUSP10, CSF2RB, TNFAIP3, IGF2, RELT, HSPA6, IL21R, TNFRSF9, CARD11, CCR4, SHC2, TNFRSF25, CSF1, ZAP70, FLT1, LCK, TNFRSF14, CD40, TGFB1, INHBB, TGFB3, CXCL11, CXCL9, CACNA1A, XCR1, RASAL3, CD4, KDR, OSMR, FAS, IL12RB1, IL10RB, IFNAR2, INSR, PLCB4, VEGFA, IL20RB, RASGRP2, BDNF, CR2, FASLG, TNFRSF1B, CACNB1, CHST15, CD70, CHST13, BIRC5, IL2RB, RASGRP3, CCR2, CD40LG, IL24, LCP2, CHST11, LPCAT1, PLB1, SLC2A1, IL7, P2RX7, IL18RAP, BBC3, CD38, ABCG1, BID, NCF1, P2RY1, PDGFD, EDNRA, HRH2, TRADD, SHC1, IL32, PDK1, CYBB, F2RL3, NOTCH3, RGS14, HK2, BAX, DLL4, EGLN3, ELMO1, CFTR, IL34
